Reaction: Monogalactosyldiacylglycerol (1-(9Z,12Z,15Z)-octadecatrienoyl,2-(4Z,7Z,10Z,13Z)-hexadecatetraenoyl, 18:3(9Z,12Z,15Z)/16:4(4Z,7Z,10Z,13Z)) (MNXM146295) + a reduced ferredoxin [iron-sulfur] cluster (MNXM169) + 4 NADP(+) (MNXM5) + 2 H2O (WATER) = Monogalactosyldiacylglycerol (1-(9Z,12Z,15Z)-octadecatrienoyl,2-(7Z,10Z,13Z)-hexadecatrienoyl, 18:3(9Z,12Z,15Z)/16:3(7Z,10Z,13Z)) (MNXM146297) + an oxidized ferredoxin [iron-sulfur] cluster (MNXM178) + O2 (MNXM735438) + 4 NADPH (MNXM738702)
Not balanced or not checked.
Compounds:
- Monogalactosyldiacylglycerol (1-(9Z,12Z,15Z)-octadecatrienoyl,2-(4Z,7Z,10Z,13Z)-hexadecatetraenoyl, 18:3(9Z,12Z,15Z)/16:4(4Z,7Z,10Z,13Z)) (MNXM146295; biggM:mgdg1839Z12Z15Z1644Z7Z10Z13Z)
- a reduced ferredoxin [iron-sulfur] cluster (MNXM169; metacycM:Reduced-ferredoxins), Fe2S2*8, charge 1, SMILES [*][*][Fe+2]1([*][*])[S-2][Fe+3]([*][*])([*][*])[S-2]1
- NADP(+) (MNXM5; chebi:58349), C21H25N7O17P3, charge -3, SMILES NC(=O)C1=CC=C[N+]([C@@H]2O[C@H](COP(=O)([O-])OP(=O)([O-])OC[C@H]3O[C@@H](N4C=NC5=C4N=CN=C5N)[C@H](OP(=O)([O-])[O-])[C@@H]3O)[C@@H](O)[C@H]2O)=C1
- H2O (WATER; mnx:WATER), H2O, charge 0, SMILES [H]O[H]
- Monogalactosyldiacylglycerol (1-(9Z,12Z,15Z)-octadecatrienoyl,2-(7Z,10Z,13Z)-hexadecatrienoyl, 18:3(9Z,12Z,15Z)/16:3(7Z,10Z,13Z)) (MNXM146297; biggM:mgdg1839Z12Z15Z1637Z10Z13Z)
- an oxidized ferredoxin [iron-sulfur] cluster (MNXM178; metacycM:Oxidized-ferredoxins), Fe2S2*8, charge 2, SMILES [*][*][Fe+3]1([*][*])[S-2][Fe+3]([*][*])([*][*])[S-2]1
- O2 (MNXM735438; chebi:15379), O2, charge 0, SMILES O=O
- NADPH (MNXM738702; chebi:57783), C21H26N7O17P3, charge -4, SMILES NC(=O)C1=CN([C@@H]2O[C@H](COP(=O)([O-])OP(=O)([O-])OC[C@H]3O[C@@H](N4C=NC5=C4N=CN=C5N)[C@H](OP(=O)([O-])[O-])[C@@H]3O)[C@@H](O)[C@H]2O)C=CC1

The same reaction in each source database:
- BiGG: Reduced ferredoxin + 2 H2O H2O + Monogalactosyldiacylglycerol (1-(9Z,12Z,15Z)-octadecatrienoyl,2-(4Z,7Z,10Z,13Z)-hexadecatetraenoyl, 18:3(9Z,12Z,15Z)/16:4(4Z,7Z,10Z,13Z)) + 4 Nicotinamide adenine dinucleotide phosphate = Oxidized ferredoxin + Monogalactosyldiacylglycerol (1-(9Z,12Z,15Z)-octadecatrienoyl,2-(7Z,10Z,13Z)-hexadecatrienoyl, 18:3(9Z,12Z,15Z)/16:3(7Z,10Z,13Z)) + 4 Nicotinamide adenine dinucleotide phosphate - reduced + O2 O2
- ModelSEED: 4 NADPH + O2 + Oxidizedferredoxin + Monogalactosyldiacylglycerol (1-(9Z,12Z,15Z)-octadecatrienoyl,2-(7Z,10Z,13Z)-hexadecatrienoyl, 18:3(9Z,12Z,15Z)/16:3(7Z,10Z,13Z)) = 2 H2O + 4 NADP + Reducedferredoxin + Monogalactosyldiacylglycerol (1-(9Z,12Z,15Z)-octadecatrienoyl,2-(4Z,7Z,10Z,13Z)-hexadecatetraenoyl, 18:3(9Z,12Z,15Z)/16:4(4Z,7Z,10Z,13Z))

Names: Omega-3 desaturase (18:3(9Z,12Z,15Z)/16:4(4Z,7Z,10Z,13Z)) (MGDG); omega-3 desaturase (18:3(9Z,12Z,15Z)/16:4(4Z,7Z,10Z,13Z)) (MGDG); R_MGDGW3DS1839Z12Z15Z1644Z7Z10Z13Z2

Source identifiers: BiGG MGDGW3DS1839Z12Z15Z1644Z7Z10Z13Z2, ModelSEED rxn34986
MetaNetX MNXR101541
